ZNF415 (Homo sapiens): relations recorded in Comparative Toxicogenomics Database
This database curates links between chemicals and genes. Its gene-to-gene pairs are inferred by rule, often only because both genes are linked to the same chemical, so the cited papers may not show a direct effect.

ZNF415 has its expression controlled by NOG [PMID 27188386].
ZNF415 has its state changed by AQP7 [PMID 11972053, 32406909]; AQP9 [PMID 11972053, 19341753, 32406909]; AS3MT [PMID 28537708, 32406909]; CTSL [PMID 23968587, 32406909]; GSTO1 [PMID 16930657, 32406909]; PNP [PMID 12928150, 19248796, 32406909]; SLCO1B1 [PMID 16479312, 32406909].
ZNF415 is affected by 4,4'-sulfonyldiphenol [PMID 30616060]; 5-aza-2'-deoxycytidine [PMID 21095227]; Aflatoxin B2 alpha [PMID 30157460]; CGP 52608 [PMID 28238834]; aflatoxin B1 [PMID 20106945]; arsenite(3-) [PMID 32406909]; atrazine [PMID 22378314]; avobenzone [PMID 31016361]; benzo[a]pyrene [PMID 27901495]; cyclosporin A [PMID 20106945]; dioxygen [PMID 24236059, 26516004]; dorsomorphin [PMID 27188386]; doxorubicin [PMID 29803840]; leflunomide [PMID 28988120]; nickel atom [PMID 24768652, 25583101]; paracetamol [PMID 22230336]; trichostatin A [PMID 26272509, 27188386]; valproic acid [PMID 23179753, 28001369].
ZNF415 is in a complex with G3BP1; RORA.